Schematic representation of the model of molecular regulation of the expression of BmWCP4 as well as other BmWCP genes by nuclear transcription factors in response to 20E and JH during metamorphosis in B
Homeodomain POU and Abd-A proteins regulate the transcription of pupal genes during metamorphosis of the silkworm, Bombyx mori. Huimin Deng, et al. Proc Natl Acad Sci U S A. 2012 Jul 31;109(31):12598-12603. PMC3411937, F5

Schematic representation of the model of molecular regulation of the expression of BmWCP4 as well as other BmWCP genes by nuclear transcription factors in response to 20E and JH during metamorphosis in B. mori. 20E binds to the heterodimer of the USP/ecdysone receptor, which either directly or indirectly activates the expression of the transcription factors BmPOUM2 and BmβFTZ-F1. While BmβFTZ-F1 binds to the corresponding BmβFTZ-F1 CRE, the nuclear homeodomain transcription factor BmPOUM2 interacts with another homeodomain transcription factor, BmAbd-A, to form a complex, which binds to the corresponding POU CRE in the BmWCP4 regulatory region to activate the expression of BmWCP4, as well as other genes coding for pupal wing disc cuticle proteins (pathway 1). BmPOUM2 may also indirectly activate expression of the genes coding for other BmWCP proteins by activating other unidentified transcription factor(s) that interact with CREs in the promoter of these genes (pathway 2). Activation of other BmWCP genes may not act through the direct (pathway 1) or indirect (pathway 2) action of BmPOUM2 but through unknown transcription factor(s) in the regulation of the expression of BmWCP genes (pathway 3). All these pathways work together, leading to the postlarval development and differentiation of the wing disc during metamorphosis.
